Pathway figure: Phytoplankton Toxins and Their Potential Therapeutic Applications: A Journey toward the Quest for Potent Pharmaceuticals
Paper: Phytoplankton Toxins and Their Potential Therapeutic Applications: A Journey toward the Quest for Potent Pharmaceuticals. Biswajita Pradhan, et al. Mar Drugs. 2022 Apr;20(4):271. PMC9030253, F4
Candidate Homo sapiens genes, from OCR of the figure and alias matching: BAX, CAT, ATM, FAS, FADD

Caption: Apoptosis modulation by phytoplankton toxin in cancer prevention. Phytoplankton toxins such as azaspiracid, yessotoxins, and brevetoxins cause intracellular oxidative stress, which leads to mitochondrial dysfunction and downregulates the expression of anti-apoptotic proteins Bcl-xl and Bcl-2. Similarly, they enhance Bax expression to aid apoptosis via release of cytochrome-C, which triggers the formation of apoptosomes, leading to caspase 9 and 3 being induced and displaying apoptotic cell death. Microcystins and nodularin trigger the induction of caspase and display caspase-dependent apoptotic cell death. Moreover, microcystins and nodularin inactivate PP1 and PP2, which leads to excessive ROS. Excessive ROS enters into the ATM signaling pathways, which leads to DNA damage and displays apoptotic cell death. In addition, yessotoxins, gymnodimine, kalkitoxin, and okadaic acid trigger DNA damage, leading to apoptotic cell death. Kalkitoxin also induced the activation of caspase 8/10 and caspase 3/7, displaying caspase-dependent apoptotic cell death. Moreover, Azaspiracid entered into the JNK pathway and displayed apoptotic cell death.
